Signalling family: NTS signalling
Organism: Homo sapiens
Source: CellChatDB v2

Ligand -> receptor pairs (+ joins subunits):
1. NTS -> NTSR1 (secreted signaling; KEGG: hsa04080)
2. NTS -> NTSR2 (secreted signaling; KEGG: hsa04080)
3. NTS -> SORT1 (secreted signaling; PMID 34038712)

Ligand-side genes: NTS (Neurotensin/neuromedin N)
Receptor genes: NTSR1 (Neurotensin receptor type 1); NTSR2 (Neurotensin receptor type 2); SORT1 (Sortilin)